Ortholog: ATP-dependent RNA helicase DDX55/SPB4
KEGG ortholog K14809
Symbol: DDX55, SPB4
EC: 5.6.2.7

## Functional classification
KEGG Orthology (KO) > Brite Hierarchies > Protein families: genetic information processing > Ribosome biogenesis
Enzymes > 5. Isomerases > 5.6  Isomerases altering macromolecular conformation > 5.6.2  Enzymes altering nucleic acid conformation > 5.6.2.7  DEAD-box RNA helicase
Ribosome biogenesis > Eukaryotic type > Pre-60S particles > Helicases

## Genes in model organisms
Homo sapiens (human): DDX55
Mus musculus (house mouse): Ddx55
Drosophila melanogaster (fruit fly): CG9630
Caenorhabditis elegans (nematode): ZK512.2
Saccharomyces cerevisiae (budding yeast): SPB4
Arabidopsis thaliana (thale cress): AT1G71280, AT1G71370, AT5G05450
Rattus norvegicus (rat): Ddx55
Danio rerio (zebrafish): ddx55
Schizosaccharomyces pombe (fission yeast): spb4
Oryza sativa japonica (Japanese rice): bip115

## Cross-references
COG: COG0513
GO: 0003724

## References
Bernstein KA et al. Comprehensive mutational analysis of yeast DEXD/H box RNA helicases involved in large ribosomal subunit biogenesis. Mol Cell Biol 26:1195-208 (2006) doi:10.1128/MCB.26.4.1195-1208.2006
Golling G et al. Insertional mutagenesis in zebrafish rapidly identifies genes essential for early vertebrate development. Nat Genet 31:135-40 (2002) doi:10.1038/ng896
